DSG1
Organism: Homo sapiens
Protein name: Desmoglein-1

Ligands in cell-cell communication lists:
- DSC1 (Desmocollin-1): listed by CellChatDB (via LIANA), CellChatDB v2, CellPhoneDB (via LIANA), CellTalkDB, Cellinker (via LIANA), ConnectomeDB2025, ICELLNET v2, LRdb, NicheNet v1, NicheNet v2, connectomeDB2020; DESMOSOME signalling; cell-cell contact; Cell adhesion; plasma membrane ligand; predicted; PMID 27298358
- DSC2 (Desmocollin-2): listed by CellChatDB (via LIANA), CellChatDB v2, CellPhoneDB (via LIANA), CellTalkDB, Cellinker (via LIANA), ConnectomeDB2025, ICELLNET v2, LRdb, NicheNet v1, NicheNet v2, connectomeDB2020; DESMOSOME signalling; cell-cell contact; Cell adhesion; plasma membrane ligand; predicted; PMID 27298358
- DSC3 (Desmocollin-3): listed by CellChatDB v2, CellTalkDB, Cellinker (via LIANA), ConnectomeDB2025, ICELLNET v2, LRdb, NicheNet v2, connectomeDB2020; DESMOSOME signalling; cell-cell contact; Cell adhesion; plasma membrane ligand; PMID 27298358